Organism: Synechococcus sp. (strain ATCC 27144 / PCC 6301 / SAUG 1402/1) (Anacystis nidulans)

Sub-pathway: 1-deoxy-D-xylulose 5-phosphate from D-glyceraldehyde 3-phosphate and pyruvate
Step 1 of 1: 1-deoxy-D-xylulose-5-phosphate synthase, gene dxs (syc1087_c), UniProt Q9R6S7, EC 2.2.1.7
  D-glyceraldehyde 3-phosphate + pyruvate + H(+) = 1-deoxy-D-xylulose 5-phosphate + CO2 [RHEA:12605]
  Cofactors: Mg(2+), thiamine diphosphate
  Evidence for the pathway: by sequence model

Pathway: 1-deoxy-D-xylulose 5-phosphate biosynthesis (metabolic intermediate biosynthesis) in Synechococcus sp. (strain ATCC 27144 / PCC 6301 / SAUG 1402/1) (Anacystis nidulans).
